N/A, Methemoglobinemia, decreased hemoglobin, hematocrit, red blood cell number leads to N/A, Cyanosis occurs
Key event relationship 182, AOP-Wiki
Upstream event: N/A, Methemoglobinemia, decreased hemoglobin, hematocrit, red blood cell number
Downstream event: N/A, Cyanosis occurs

Part of:
- Oxidation of iron in hemoglobin leading to hematotoxicity (AOP 31)